Reaction catalysed:
- 2 hydroxylamine + 2 NAD(+) = hyponitrous acid + 2 NADH + 2 H(+)
Rhea reactions: 2 hydroxylamine + 2 NAD(+) = hyponitrous acid + 2 NADH + 2 H(+) (RHEA:19337)

This is EC 1.7.1.5, hyponitrite reductase.
Other names: NADH:hyponitrite oxidoreductase
Class: Oxidoreductases (EC 1.-.-.-) > Acting on other nitrogenous compounds as donors (EC 1.7.-.-) > With NAD(+) or NADP(+) as acceptor (EC 1.7.1.-)
Comments:
- Formerly EC 1.6.6.6.
